Organism: Mus musculus
Source: CORUM
Purification: coimmunoprecipitation
Reference: PMID 11319226

Subunits (3):
- Hdac1 (histone deacetylase 1): Histone deacetylase 1
- Rbl2 (RB transcriptional corepressor like 2): Retinoblastoma-like protein 2
- E2f5 (E2F transcription factor 5): Transcription factor E2F5 

Complex: E2f5-Rbl2-Hdac1 complex
Induction of differentiation in mouse keratinocytes results in formation of E2f5-Rbl2-Hdac1 complex, which can trigger keratinocyte entry into quiescence.
Synonyms: E2F5-p130-HDAC1 complex
Functions: cell cycle arrest; DNA binding; keratinocyte differentiation
